Reaction: S-adenosyl-L-homocysteine + Precorrin 3 A = S-adenosyl-L-methionine + Dihydrosirohydrochlorin
Not balanced or not checked.

The same reaction in each source database:
- BiGG: S-Adenosyl-L-homocysteine + H+ + Precorrin 3 A = S-Adenosyl-L-methionine + Dihydrosirohydrochlorin

Names: Precorrin-2 C20-methyltransferase; precorrin-2 C(20)-methyltransferase
EC numbers: 2.1.1.130 (precorrin-2 C(20)-methyltransferase)
Source identifiers: BiGG PC20M
MetaNetX MNXR197733
